Pathway figure: Novel targets for the treatment of autosomal dominant polycystic kidney disease
Paper: Novel targets for the treatment of autosomal dominant polycystic kidney disease. Franck A Belibi, et al. Expert Opin Investig Drugs. ;19(3):315-328. PMC2861144, Figure 2
Candidate Homo sapiens genes, from OCR of the figure and alias matching: IGF1, TSC1, RHEB, TSC2, IRS1, MTOR

Caption: PI3K converts the lipid PIP2 into PIP3 (Phosphatidylinositol (3,4,5)-trisphosphate), which localizes AKT to the membrane. The tuberous sclerosis complex 1 (TSC1; hamartin) and TSC2 (tuberin) complex is inactivated by AKT-dependent phosphorylation. Inactivation of TSC2 results in activation of mTOR via the Ras-related small GTPase (Rheb). mTOR phosphorylates p70S6K1, resulting in cell proliferation. mTOR inhibitors bind to FKBP (FK506 binding protein), which subsequently inhibits mTOR. There is evidence for activation of the mTOR pathway in ADPKD.
